Curated chemical-gene interactions, Comparative Toxicogenomics Database
Organism: Sus scrofa

Interactions in context:
- the compound inhibits the reaction [Hydrogen Peroxide results in increased expression of BAX mRNA] (PMID 38438008)
- the compound inhibits the reaction [Hydrogen Peroxide results in decreased expression of BCL2 mRNA] (PMID 38438008)
- the compound inhibits the reaction [Hydrogen Peroxide results in increased expression of CASP3 mRNA] (PMID 38438008)
- [N-(1,2,3,5,6,7-hexahydro-S-indacen-4-ylcarbamoyl)-4-(2-hydroxy-2-propanyl)-2-furansulfonamide co-treated with the compound] inhibits the reaction [Lipopolysaccharides results in decreased expression of CLDN1 mRNA] (PMID 37271275)
- [SB 203580 co-treated with the compound] inhibits the reaction [Lipopolysaccharides results in decreased expression of CLDN1 mRNA] (PMID 37271275)
- the compound inhibits the reaction [Hydrogen Peroxide results in decreased expression of CLDN1 mRNA] (PMID 38438008)
- the compound inhibits the reaction [Hydrogen Peroxide results in decreased expression of CLDN1 protein] (PMID 38438008)
- the compound inhibits the reaction [Lipopolysaccharides results in decreased expression of CLDN1 mRNA] (PMID 37271275)
- [N-(1,2,3,5,6,7-hexahydro-S-indacen-4-ylcarbamoyl)-4-(2-hydroxy-2-propanyl)-2-furansulfonamide co-treated with the compound] inhibits the reaction [Lipopolysaccharides results in increased expression of IL1B mRNA] (PMID 37271275)
- [SB 203580 co-treated with the compound] inhibits the reaction [Lipopolysaccharides results in increased expression of IL1B mRNA] (PMID 37271275)
- the compound inhibits the reaction [Hydrogen Peroxide results in increased expression of IL1B mRNA] (PMID 38438008)
- the compound inhibits the reaction [Lipopolysaccharides results in increased expression of IL1B mRNA] (PMID 37271275)
- the compound inhibits the reaction [Hydrogen Peroxide results in increased expression of IL6 mRNA] (PMID 38438008)
- the compound inhibits the reaction [Hydrogen Peroxide results in increased activity of LDHA protein] (PMID 38438008)
- [SB 203580 co-treated with the compound] inhibits the reaction [Lipopolysaccharides results in increased expression of MAPK14 mRNA] (PMID 37271275)
- the compound inhibits the reaction [Hydrogen Peroxide results in increased expression of MAPK14 protein] (PMID 38438008)
- the compound inhibits the reaction [Lipopolysaccharides results in increased expression of MAPK14 mRNA] (PMID 37271275)
- [N-(1,2,3,5,6,7-hexahydro-S-indacen-4-ylcarbamoyl)-4-(2-hydroxy-2-propanyl)-2-furansulfonamide co-treated with the compound] inhibits the reaction [Lipopolysaccharides results in increased expression of NLRP3 mRNA] (PMID 37271275)
- [SB 203580 co-treated with the compound] inhibits the reaction [Lipopolysaccharides results in increased expression of NLRP3 mRNA] (PMID 37271275)
- the compound inhibits the reaction [Lipopolysaccharides results in increased expression of NLRP3 mRNA] (PMID 37271275)
- [N-(1,2,3,5,6,7-hexahydro-S-indacen-4-ylcarbamoyl)-4-(2-hydroxy-2-propanyl)-2-furansulfonamide co-treated with the compound] inhibits the reaction [Lipopolysaccharides results in decreased expression of OCLN mRNA] (PMID 37271275)
- [SB 203580 co-treated with the compound] inhibits the reaction [Lipopolysaccharides results in decreased expression of OCLN mRNA] (PMID 37271275)
- the compound inhibits the reaction [Hydrogen Peroxide results in decreased expression of OCLN mRNA] (PMID 38438008)
- the compound inhibits the reaction [Hydrogen Peroxide results in decreased expression of OCLN protein] (PMID 38438008)
- the compound inhibits the reaction [Lipopolysaccharides results in decreased expression of OCLN mRNA] (PMID 37271275)
- the compound inhibits the reaction [Hydrogen Peroxide results in increased phosphorylation of RELA protein] (PMID 38438008)
- the compound inhibits the reaction [Hydrogen Peroxide results in decreased expression of TJP1 mRNA] (PMID 38438008)
- the compound inhibits the reaction [Hydrogen Peroxide results in decreased expression of TJP1 protein] (PMID 38438008)
- the compound inhibits the reaction [Hydrogen Peroxide results in increased expression of TNF mRNA] (PMID 38438008)

Effects on cell and tissue processes:
- [N-(1,2,3,5,6,7-hexahydro-S-indacen-4-ylcarbamoyl)-4-(2-hydroxy-2-propanyl)-2-furansulfonamide co-treated with the compound] inhibits the reaction [Lipopolysaccharides results in increased lactate dehydrogenase activity], in Jejunum, Enterocytes, Cell Line, Extracellular Fluid (PMID 37271275)
- the compound inhibits the reaction [Lipopolysaccharides results in increased lactate dehydrogenase activity], in Jejunum, Enterocytes, Cell Line, Extracellular Fluid (PMID 37271275)
- the compound inhibits the reaction [Hydrogen Peroxide results in increased positive regulation of apoptotic process], in Intestines, Epithelial Cells, Cell Line (PMID 38438008)
- the compound inhibits the reaction [Hydrogen Peroxide results in increased positive regulation of reactive oxygen species biosynthetic process], in Intestines, Epithelial Cells, Cell Line (PMID 38438008)

Compound: theanine (MeSH C026166)
